Reaction: cob(I)alamin-[alkylcobalamin reductase] + an S-substituted glutathione = apo-[alkylcobalamin reductase] + glutathione + an R-cob(III)alamin
Not balanced or not checked.

The same reaction in each source database:
- Rhea: apo-[alkylcobalamin reductase] + an R-cob(III)alamin + glutathione = cob(I)alamin-[alkylcobalamin reductase] + an S-substituted glutathione + H(+)

Names: alkylcobalamin dealkylase
EC numbers: 2.5.1.151 (alkylcobalamin dealkylase)
Source identifiers: Rhea 40719
MetaNetX MNXR167863
